CaMK
Organism: Homo sapiens
Source: UniProt family, subfamily

Members (13):
CAMK1, CAMK1D, CAMK1G, CAMK2A, CAMK2B, CAMK2D, CAMK2G, CAMK4, DCLK1, DCLK2, DCLK3, PNCK, STK33